A pathway curated in 3 organisms.

Members:
- 6-hydroxynicotinate 3-monooxygenase (EC 1.14.13.114), 2 proteins: 6-hydroxynicotinate + NADH + O2 + 2 H(+) = 2,5-dihydroxypyridine + CO2 + NAD(+) + H2O
- Maleate isomerase (EC 5.2.1.1), 1 protein: maleate = fumarate
- Nicotinate dehydrogenase subunit A (EC 1.17.2.1), 1 protein: 2 Fe(III)-[cytochrome] + nicotinate + H2O = 2 Fe(II)-[cytochrome] + 6-hydroxynicotinate + 2 H(+)
- Nicotinate dehydrogenase subunit B (EC 1.17.2.1), 1 protein: 2 Fe(III)-[cytochrome] + nicotinate + H2O = 2 Fe(II)-[cytochrome] + 6-hydroxynicotinate + 2 H(+)
- N-formylmaleamate deformylase (EC 3.5.1.106), 1 protein: N-formylmaleamate + H2O = maleamate + formate + H(+)
- Maleamate amidohydrolase (EC 3.5.1.107), 1 protein: maleamate + H2O = maleate + NH4(+)
- 2,5-dihydroxypyridine 5,6-dioxygenase (EC 1.13.11.9), 1 protein: 2,5-dihydroxypyridine + O2 = N-formylmaleamate + H(+)
Regulators:
- HTH-type transcriptional repressor NicR, 1 protein
- HTH-type transcriptional repressor NicS, 1 protein

Sub-pathway: 6-hydroxynicotinate from nicotinate
Step 1 of 1:
- Nicotinate dehydrogenase FAD-subunit (EC 1.17.1.5), 1 protein: nicotinate + NADP(+) + H2O = 6-hydroxynicotinate + NADPH + H(+)
- Nicotinate dehydrogenase large molybdopterin subunit (EC 1.17.1.5), 1 protein: nicotinate + NADP(+) + H2O = 6-hydroxynicotinate + NADPH + H(+)
- Nicotinate dehydrogenase medium molybdopterin subunit (EC 1.17.1.5), 1 protein: nicotinate + NADP(+) + H2O = 6-hydroxynicotinate + NADPH + H(+)
- Nicotinate dehydrogenase small FeS subunit (EC 1.17.1.5), 1 protein: nicotinate + NADP(+) + H2O = 6-hydroxynicotinate + NADPH + H(+)

Sub-pathway: propanoate and pyruvate from 6-hydroxynicotinate
Step 1 of 8:
- 6-hydroxynicotinate reductase (EC 1.3.7.1), 1 protein: 1,4,5,6-tetrahydro-6-oxonicotinate + oxidized 2[4Fe-4S]-[ferredoxin] = 6-hydroxynicotinate + reduced 2[4Fe-4S]-[ferredoxin] + 2 H(+)
Step 2 of 8:
- Enamidase (EC 3.5.2.18), 1 protein: 1,4,5,6-tetrahydro-6-oxonicotinate + 2 H2O = 2-formylglutarate + NH4(+)
Step 3 of 8:
- 2-(hydroxymethyl)glutarate dehydrogenase (EC 1.1.1.291), 1 protein: (S)-2-hydroxymethylglutarate + NAD(+) = 2-formylglutarate + NADH + H(+)
Step 5 of 8:
- 2-methyleneglutarate mutase (EC 5.4.99.4), 1 protein: 2-methyleneglutarate = 2-methylene-3-methylsuccinate
Step 6 of 8:
- 3-methylitaconate isomerase (EC 5.3.3.6), 1 protein: 2-methylene-3-methylsuccinate = dimethylmaleate
Step 7 of 8:
- 2,3-dimethylmalate dehydratase small subunit (EC 4.2.1.85), 1 protein: (2R,3S)-2,3-dimethylmalate = dimethylmaleate + H2O
- 2,3-dimethylmalate dehydratase large subunit (EC 4.2.1.85), 1 protein: (2R,3S)-2,3-dimethylmalate = dimethylmaleate + H2O
Step 8 of 8:
- 2,3-dimethylmalate lyase (EC 4.1.3.32), 1 protein: (2R,3S)-2,3-dimethylmalate = propanoate + pyruvate

Pathway: nicotinate degradation (cofactor degradation).
